S-adenosyl-L-methionine biosynthesis in Hamiltonella defensa subsp. Acyrthosiphon pisum (strain 5AT)

Class: Amino-acid biosynthesis

Sub-pathway: S-adenosyl-L-methionine from L-methionine
Step 1 of 1: S-adenosylmethionine synthase, gene metK (HDEF_0506), UniProt C4K3W7, EC 2.5.1.6
  L-methionine + ATP + H2O = S-adenosyl-L-methionine + phosphate + diphosphate [RHEA:21080]
  Cofactors: Mg(2+), K(+)
  Location: Cytoplasm
  Evidence for the pathway: by sequence model
